Organism: Mus musculus
Source: CORUM 5.0

Subunits:
B9d1
Cc2d2a
Cep290
Mks1
Tctn1
Tctn2
Tctn3
Tmem216
Tmem67

Complex: Tectonic complex